Organism: Homo sapiens

Regulation collected from pathway and interaction resources:
AR (Androgen receptor) regulates transcription of [this gene product] [HTRIdb; PMID 20610535]

Intercellular roles and location: intracellular

Target: MRPL45
Identifier: Q9BRJ2
Protein name: Large ribosomal subunit protein mL45